clodinafop-propargyl
Danio rerio, Comparative Toxicogenomics Database, MeSH C561036

Clodinafop-propargyl results in decreased expression of:
- gata3 (PMID 21495064)
